Organism: Streptococcus equi subsp. zooepidemicus (strain MGCS10565)

Sub-pathway: S-adenosyl-L-methionine from L-methionine
Step 1 of 1: S-adenosylmethionine synthase, gene metK (Sez_0680), UniProt B4U228, EC 2.5.1.6
  L-methionine + ATP + H2O = S-adenosyl-L-methionine + phosphate + diphosphate [RHEA:21080]
  Cofactors: Mg(2+), K(+)
  Location: Cytoplasm
  Evidence for the pathway: by sequence model

Pathway: S-adenosyl-L-methionine biosynthesis (amino-acid biosynthesis) in Streptococcus equi subsp. zooepidemicus (strain MGCS10565).
